GNAI2 (Homo sapiens): relations recorded in PhosphoSitePlus

GNAI2 has its phosphorylation controlled by PRKCE [PMID 20043990, 21712546, 23911959, 25814448].